UPS2 (SGD:S000004158)
GO-CAM causal activity model. Organism: Saccharomyces cerevisiae S288C.

Annotated activities:
- UPS2 has no recorded molecular function [no data found: GO_REF:0000015]
- UPS2 acts in cardiolipin metabolic process [genetic interaction: PMID 19506038]
- UPS2 acts in cristae formation [genetic interaction: PMID 19221197]
- UPS2 acts in phospholipid transport [direct assay: PMID 27354379]
- UPS2 acts in phosphatidylethanolamine metabolic process [genetic interaction: PMID 19221197]
- UPS2 acts in negative regulation of phosphatidylcholine biosynthetic process [mutant phenotype: PMID 22403410]
Other statements:
- UPS2 (located in mitochondrial intermembrane space) [direct assay: PMID 19506038]
- UPS2 (located in mitochondrion) [high throughput direct assay: PMID 14562095]